Organism: Homo sapiens

Regulation collected from pathway and interaction resources:
- AR (Androgen receptor) regulates transcription of [this gene product] [HTRIdb; PMID 20610535]
- E2F4 (Transcription factor E2F4) regulates transcription of [this gene product] [HTRIdb; PMID 17531812]
- FOXP3 (Forkhead box protein P3) regulates transcription of [this gene product] [HTRIdb; PMID 20554955]
- NR1I2 (Nuclear receptor subfamily 1 group I member 2) induces transcription of [this gene product] [HTRI, HTRIdb, DoRothEA confidence D; PMID 19129222]
- Binding partners, no direction known: PGRMC2 [HINT, HuRI, IntAct; PMID 35271311, 32296183]

Intercellular roles and location: intracellular, plasma membrane, plasma membrane transmembrane, transmembrane

Target: ITPRIP
Identifier: Q8IWB1
Protein name: Inositol 1,4,5-trisphosphate receptor-interacting protein